MNXR135889: Lysophospholipase L2 (2-acylglycerophosphoglycerol, n-C16:1)

Reaction: sn-glycero-3-phospho-(1'-rac-glycerol) (MNXM1106891) + hexadecenoate (MNXM900) = 2-Acyl-sn-glycero-3-phosphoglycerol hexadec-9-enoyl (MNXM146499) + H2O (WATER)
Not balanced or not checked.
Compounds:
- sn-glycero-3-phospho-(1'-rac-glycerol) (MNXM1106891; chebi:84515), C6H14O8P, charge -1, SMILES O=P([O-])(OCC(O)CO)OC[C@H](O)CO
- hexadecenoate (MNXM900; seedM:cpd15237)
- 2-Acyl-sn-glycero-3-phosphoglycerol hexadec-9-enoyl (MNXM146499; seedM:cpd15347)
- H2O (WATER; mnx:WATER), H2O, charge 0, SMILES [H]O[H]
EC numbers: 3.1.1.5 (lysophospholipase)

The same reaction in each source database:
- ModelSEED rxn08849 (Lysophospholipase L2 (2-acylglycerophosphoglycerol, n-C16:1); LPLIPAL2G161): H2O + 2-Acyl-sn-glycero-3-phosphoglycerol hexadec-9-enoyl = H+ + Glycerophosphoglycerol + hexadecenoate
